Causal activity model. Organism: Danio rerio.

1. activity of satb2 [mutant phenotype: PMID 34667153]
   is causally upstream of or within zygotic genome activation [mutant phenotype: PMID 34667153]

2. activity of satb2 [mutant phenotype: PMID 34667153]
   is causally upstream of or within neural crest cell development [mutant phenotype: PMID 34667153]

Gene products: satb2

Model: Chromatin remodeling involved in ZGA and neural crest development enabled by satb2 Drer